Type: protein
Organism: Homo sapiens

Curated causal relations that act on it:
1. AREL1 (Apoptosis-resistant E3 ubiquitin protein ligase 1) destabilizes [this protein] by ubiquitination.
  Evidence (PMID 23479728; Homo sapiens): Furthermore, the ubiquitination and degradation of SMAC, HtrA2, and ARTS were significantly enhanced in AREL1-expressing cells following apoptotic stimulation, indicating that AREL1 binds to and ubiquitinates cytosolic but not mitochondria-associated forms of IAP antagonists
2. PRKN (E3 ubiquitin-protein ligase parkin) destabilizes [this protein] by ubiquitination.
  Evidence (PMID 22792159; Homo sapiens): Thus, Parkin degrades ARTS in a proteasome dependent manner. Together, these results suggest that Parkin specifically ubiquitinates and degrades ARTS, and that this degradation may be linked to the pro-apoptotic function of ARTS.
3. XIAP (E3 ubiquitin-protein ligase XIAP) down-regulates the quantity of [this protein] by ubiquitination.
  Evidence (PMID 22185822; Homo sapiens): Fig. 1 D revealed that co-transfection of ARTS and full length XIAP strongly reduces the levels of ARTS, while co-transfection of ARTS and XIAPdelRING does not change ARTS protein levels. In this study we show that XIAP also promotes the ubiquitination and degradation of its antagonist ARTS.

Regulated entity: SEPTIN4
Identifier: O43236
Protein name: Septin-4